Pathway: L-leucine biosynthesis
Organism: Pyrococcus furiosus (strain ATCC 43587 / DSM 3638 / JCM 8422 / Vc1)

Class: Amino-acid biosynthesis

Sub-pathway: L-leucine from 3-methyl-2-oxobutanoate
Step 1 of 4: 2-isopropylmalate synthase, gene leuA (PF0937), UniProt Q8U2A2, EC 2.3.3.13
  3-methyl-2-oxobutanoate + acetyl-CoA + H2O = (2S)-2-isopropylmalate + CoA + H(+) [RHEA:21524]
  Cofactors: Mn(2+)
  Location: Cytoplasm
  Function: Catalyzes the condensation of the acetyl group of acetyl-CoA with 3-methyl-2-oxobutanoate (2-ketoisovalerate) to form 3-carboxy-3-hydroxy-4-methylpentanoate (2-isopropylmalate).
  Evidence for the pathway: by sequence model
Step 2 of 4: 3-isopropylmalate dehydratase large subunit 1, gene leuC1 (PF0938), UniProt Q8U2A1, EC 4.2.1.33
  (2R,3S)-3-isopropylmalate = (2S)-2-isopropylmalate [RHEA:32287]
  Cofactors: [4Fe-4S] cluster
  Evidence for the pathway: by sequence model
Step 2 of 4: 3-isopropylmalate dehydratase large subunit 2, gene leuC2 (PF1679), UniProt Q8U0C0, EC 4.2.1.33
  (2R,3S)-3-isopropylmalate = (2S)-2-isopropylmalate [RHEA:32287]
  Cofactors: [4Fe-4S] cluster
  Evidence for the pathway: by sequence model
Step 2 of 4: 3-isopropylmalate dehydratase small subunit 1, gene leuD1 (PF0939), UniProt Q8U2A0, EC 4.2.1.33
  (2R,3S)-3-isopropylmalate = (2S)-2-isopropylmalate [RHEA:32287]
Step 2 of 4: 3-isopropylmalate dehydratase small subunit 2, gene leuD2 (PF1680), UniProt Q8U0B9, EC 4.2.1.33
  (2R,3S)-3-isopropylmalate = (2S)-2-isopropylmalate [RHEA:32287]
